A pathway curated in 42 organisms.

Sub-pathway: farnesyl diphosphate from geranyl diphosphate and isopentenyl diphosphate
Members:
- (2E,6E)-farnesyl diphosphate synthase (EC 2.5.1.10), 3 proteins: isopentenyl diphosphate + (2E)-geranyl diphosphate = (2E,6E)-farnesyl diphosphate + diphosphate
- Nonaprenyl diphosphate synthase (EC 2.5.1.85, 2.5.1.10, 2.5.1.29), 1 protein: isopentenyl diphosphate + (2E)-geranyl diphosphate = (2E,6E)-farnesyl diphosphate + diphosphate; isopentenyl diphosphate + (2E,6E)-farnesyl diphosphate = (2E,6E,10E)-geranylgeranyl diphosphate + diphosphate; 5 isopentenyl diphosphate + (2E,6E,10E)-geranylgeranyl diphosphate = all-trans-nonaprenyl diphosphate + 5 diphosphate
- (2E,6E)-farnesyl diphosphate synthase (EC 2.5.1.10, 2.5.1.1), 1 protein: isopentenyl diphosphate + dimethylallyl diphosphate = (2E)-geranyl diphosphate + diphosphate; isopentenyl diphosphate + (2E)-geranyl diphosphate = (2E,6E)-farnesyl diphosphate + diphosphate
Step 1 of 1:
- Farnesyl pyrophosphate synthase (EC 2.5.1.10, 2.5.1.1), 16 proteins: isopentenyl diphosphate + dimethylallyl diphosphate = (2E)-geranyl diphosphate + diphosphate; isopentenyl diphosphate + (2E)-geranyl diphosphate = (2E,6E)-farnesyl diphosphate + diphosphate
- Geranylgeranyl pyrophosphate synthase (EC 2.5.1.-, 2.5.1.1, 2.5.1.29, 2.5.1.10), 11 proteins: isopentenyl diphosphate + dimethylallyl diphosphate = (2E)-geranyl diphosphate + diphosphate; isopentenyl diphosphate + (2E)-geranyl diphosphate = (2E,6E)-farnesyl diphosphate + diphosphate; isopentenyl diphosphate + (2E,6E)-farnesyl diphosphate = (2E,6E,10E)-geranylgeranyl diphosphate + diphosphate
- Trans-prenyltransferase (EC 2.5.1.-, 2.5.1.1, 2.5.1.29, 2.5.1.10), 5 proteins: isopentenyl diphosphate + dimethylallyl diphosphate = (2E)-geranyl diphosphate + diphosphate; isopentenyl diphosphate + (2E)-geranyl diphosphate = (2E,6E)-farnesyl diphosphate + diphosphate; isopentenyl diphosphate + (2E,6E)-farnesyl diphosphate = (2E,6E,10E)-geranylgeranyl diphosphate + diphosphate; isopentenyl diphosphate + (2E,6E,10E)-geranylgeranyl diphosphate = (2E,6E,10E,14E)-geranylfarnesyl diphosphate + diphosphate
- Farnesyl pyrophosphate synthase 2 (EC 2.5.1.10, 2.5.1.1), 4 proteins: isopentenyl diphosphate + dimethylallyl diphosphate = (2E)-geranyl diphosphate + diphosphate; isopentenyl diphosphate + (2E)-geranyl diphosphate = (2E,6E)-farnesyl diphosphate + diphosphate
- Farnesyl pyrophosphate synthase 1 (EC 2.5.1.10, 2.5.1.1), 3 proteins: isopentenyl diphosphate + dimethylallyl diphosphate = (2E)-geranyl diphosphate + diphosphate; isopentenyl diphosphate + (2E)-geranyl diphosphate = (2E,6E)-farnesyl diphosphate + diphosphate
- Geranylgeranyl pyrophosphate synthase, chloroplastic (EC 2.5.1.-, 2.5.1.1, 2.5.1.29, 2.5.1.10), 3 proteins: isopentenyl diphosphate + dimethylallyl diphosphate = (2E)-geranyl diphosphate + diphosphate; isopentenyl diphosphate + (2E)-geranyl diphosphate = (2E,6E)-farnesyl diphosphate + diphosphate; isopentenyl diphosphate + (2E,6E)-farnesyl diphosphate = (2E,6E,10E)-geranylgeranyl diphosphate + diphosphate
- Geranylgeranyl pyrophosphate synthase (EC 2.5.1.29, 2.5.1.1, 2.5.1.10), 1 protein: isopentenyl diphosphate + dimethylallyl diphosphate = (2E)-geranyl diphosphate + diphosphate; isopentenyl diphosphate + (2E)-geranyl diphosphate = (2E,6E)-farnesyl diphosphate + diphosphate; isopentenyl diphosphate + (2E,6E)-farnesyl diphosphate = (2E,6E,10E)-geranylgeranyl diphosphate + diphosphate
- Farnesyl pyrophosphate synthase erg20 (EC 2.5.1.10, 2.5.1.1), 1 protein: isopentenyl diphosphate + dimethylallyl diphosphate = (2E)-geranyl diphosphate + diphosphate; isopentenyl diphosphate + (2E)-geranyl diphosphate = (2E,6E)-farnesyl diphosphate + diphosphate
- Farnesyl pyrophosphate synthase ERG20 (EC 2.5.1.10, 2.5.1.1), 1 protein: isopentenyl diphosphate + dimethylallyl diphosphate = (2E)-geranyl diphosphate + diphosphate; isopentenyl diphosphate + (2E)-geranyl diphosphate = (2E,6E)-farnesyl diphosphate + diphosphate
- Geranylgeranyl pyrophosphate synthase BTS1 (EC 2.5.1.-, 2.5.1.1, 2.5.1.29, 2.5.1.10), 1 protein: isopentenyl diphosphate + dimethylallyl diphosphate = (2E)-geranyl diphosphate + diphosphate; isopentenyl diphosphate + (2E)-geranyl diphosphate = (2E,6E)-farnesyl diphosphate + diphosphate; isopentenyl diphosphate + (2E,6E)-farnesyl diphosphate = (2E,6E,10E)-geranylgeranyl diphosphate + diphosphate
- Geranylgeranyl pyrophosphate synthase 7, chloroplastic (EC 2.5.1.-, 2.5.1.1, 2.5.1.29, 2.5.1.10), 1 protein: isopentenyl diphosphate + dimethylallyl diphosphate = (2E)-geranyl diphosphate + diphosphate; isopentenyl diphosphate + (2E)-geranyl diphosphate = (2E,6E)-farnesyl diphosphate + diphosphate; isopentenyl diphosphate + (2E,6E)-farnesyl diphosphate = (2E,6E,10E)-geranylgeranyl diphosphate + diphosphate
- Putative geranylgeranyl pyrophosphate synthase 8, chloroplastic (EC 2.5.1.-, 2.5.1.1, 2.5.1.29, 2.5.1.10), 1 protein: isopentenyl diphosphate + dimethylallyl diphosphate = (2E)-geranyl diphosphate + diphosphate; isopentenyl diphosphate + (2E)-geranyl diphosphate = (2E,6E)-farnesyl diphosphate + diphosphate; isopentenyl diphosphate + (2E,6E)-farnesyl diphosphate = (2E,6E,10E)-geranylgeranyl diphosphate + diphosphate
- Geranylgeranyl pyrophosphate synthase 10, mitochondrial (EC 2.5.1.-, 2.5.1.1, 2.5.1.29, 2.5.1.10), 1 protein: isopentenyl diphosphate + dimethylallyl diphosphate = (2E)-geranyl diphosphate + diphosphate; isopentenyl diphosphate + (2E)-geranyl diphosphate = (2E,6E)-farnesyl diphosphate + diphosphate; isopentenyl diphosphate + (2E,6E)-farnesyl diphosphate = (2E,6E,10E)-geranylgeranyl diphosphate + diphosphate
- Geranylgeranyl pyrophosphate synthase 11, chloroplastic (EC 2.5.1.-, 2.5.1.1, 2.5.1.29, 2.5.1.10), 1 protein: isopentenyl diphosphate + dimethylallyl diphosphate = (2E)-geranyl diphosphate + diphosphate; isopentenyl diphosphate + (2E)-geranyl diphosphate = (2E,6E)-farnesyl diphosphate + diphosphate; isopentenyl diphosphate + (2E,6E)-farnesyl diphosphate = (2E,6E,10E)-geranylgeranyl diphosphate + diphosphate
- Geranylgeranyl pyrophosphate synthase 12, chloroplastic (EC 2.5.1.-, 2.5.1.1, 2.5.1.29, 2.5.1.10), 1 protein: isopentenyl diphosphate + dimethylallyl diphosphate = (2E)-geranyl diphosphate + diphosphate; isopentenyl diphosphate + (2E)-geranyl diphosphate = (2E,6E)-farnesyl diphosphate + diphosphate; isopentenyl diphosphate + (2E,6E)-farnesyl diphosphate = (2E,6E,10E)-geranylgeranyl diphosphate + diphosphate
- Farnesyl pyrophosphate synthase 1, mitochondrial (EC 2.5.1.10, 2.5.1.1), 1 protein: isopentenyl diphosphate + dimethylallyl diphosphate = (2E)-geranyl diphosphate + diphosphate; isopentenyl diphosphate + (2E)-geranyl diphosphate = (2E,6E)-farnesyl diphosphate + diphosphate
- Geranylgeranyl pyrophosphate synthase 3, chloroplastic (EC 2.5.1.-, 2.5.1.1, 2.5.1.29, 2.5.1.10), 1 protein: isopentenyl diphosphate + dimethylallyl diphosphate = (2E)-geranyl diphosphate + diphosphate; isopentenyl diphosphate + (2E)-geranyl diphosphate = (2E,6E)-farnesyl diphosphate + diphosphate; isopentenyl diphosphate + (2E,6E)-farnesyl diphosphate = (2E,6E,10E)-geranylgeranyl diphosphate + diphosphate
- Geranylgeranyl pyrophosphate synthase 4 (EC 2.5.1.-, 2.5.1.10, 2.5.1.1, 2.5.1.29), 1 protein: isopentenyl diphosphate + dimethylallyl diphosphate = (2E)-geranyl diphosphate + diphosphate; isopentenyl diphosphate + (2E)-geranyl diphosphate = (2E,6E)-farnesyl diphosphate + diphosphate; isopentenyl diphosphate + (2E,6E)-farnesyl diphosphate = (2E,6E,10E)-geranylgeranyl diphosphate + diphosphate
- Geranylgeranyl pyrophosphate synthase 6, mitochondrial (EC 2.5.1.-, 2.5.1.1, 2.5.1.29, 2.5.1.10), 1 protein: isopentenyl diphosphate + dimethylallyl diphosphate = (2E)-geranyl diphosphate + diphosphate; isopentenyl diphosphate + (2E)-geranyl diphosphate = (2E,6E)-farnesyl diphosphate + diphosphate; isopentenyl diphosphate + (2E,6E)-farnesyl diphosphate = (2E,6E,10E)-geranylgeranyl diphosphate + diphosphate
- Heterodimeric geranylgeranyl pyrophosphate synthase large subunit 1, chloroplastic (EC 2.5.1.-, 2.5.1.1, 2.5.1.29, 2.5.1.10), 1 protein: isopentenyl diphosphate + dimethylallyl diphosphate = (2E)-geranyl diphosphate + diphosphate; isopentenyl diphosphate + (2E)-geranyl diphosphate = (2E,6E)-farnesyl diphosphate + diphosphate; isopentenyl diphosphate + (2E,6E)-farnesyl diphosphate = (2E,6E,10E)-geranylgeranyl diphosphate + diphosphate
- Heterodimeric geranylgeranyl pyrophosphate synthase large subunit 2 (EC 2.5.1.-, 2.5.1.1, 2.5.1.29, 2.5.1.10), 1 protein: isopentenyl diphosphate + dimethylallyl diphosphate = (2E)-geranyl diphosphate + diphosphate; isopentenyl diphosphate + (2E)-geranyl diphosphate = (2E,6E)-farnesyl diphosphate + diphosphate; isopentenyl diphosphate + (2E,6E)-farnesyl diphosphate = (2E,6E,10E)-geranylgeranyl diphosphate + diphosphate
- Geranylgeranyl pyrophosphate synthase 9, chloroplastic (EC 2.5.1.-, 2.5.1.1, 2.5.1.29, 2.5.1.10), 1 protein: isopentenyl diphosphate + dimethylallyl diphosphate = (2E)-geranyl diphosphate + diphosphate; isopentenyl diphosphate + (2E)-geranyl diphosphate = (2E,6E)-farnesyl diphosphate + diphosphate; isopentenyl diphosphate + (2E,6E)-farnesyl diphosphate = (2E,6E,10E)-geranylgeranyl diphosphate + diphosphate
- Farnesyl diphosphate synthase 1 (EC 2.5.1.1, 2.5.1.10), 1 protein: isopentenyl diphosphate + (2E)-geranyl diphosphate = (2E,6E)-farnesyl diphosphate + diphosphate; isopentenyl diphosphate + dimethylallyl diphosphate = (2E)-geranyl diphosphate + diphosphate
- Farnesyl diphosphate synthase 2 (EC 2.5.1.1, 2.5.1.10), 1 protein: isopentenyl diphosphate + (2E)-geranyl diphosphate = (2E,6E)-farnesyl diphosphate + diphosphate; isopentenyl diphosphate + dimethylallyl diphosphate = (2E)-geranyl diphosphate + diphosphate
- Probable farnesyl diphosphate synthase DDB_G0268742 (EC 2.5.1.10, 2.5.1.1), 1 protein: isopentenyl diphosphate + dimethylallyl diphosphate = (2E)-geranyl diphosphate + diphosphate; isopentenyl diphosphate + (2E)-geranyl diphosphate = (2E,6E)-farnesyl diphosphate + diphosphate
- Probable farnesyl diphosphate synthase DDB_G0278823 (EC 2.5.1.10, 2.5.1.1), 1 protein: isopentenyl diphosphate + dimethylallyl diphosphate = (2E)-geranyl diphosphate + diphosphate; isopentenyl diphosphate + (2E)-geranyl diphosphate = (2E,6E)-farnesyl diphosphate + diphosphate
- Farnesyl diphosphate synthase (EC 2.5.1.10, 2.5.1.1), 1 protein: isopentenyl diphosphate + dimethylallyl diphosphate = (2E)-geranyl diphosphate + diphosphate; isopentenyl diphosphate + (2E)-geranyl diphosphate = (2E,6E)-farnesyl diphosphate + diphosphate
- Geranylgeranyl pyrophosphate synthase, chloroplastic/chromoplastic (EC 2.5.1.-, 2.5.1.1, 2.5.1.29, 2.5.1.10), 1 protein: isopentenyl diphosphate + dimethylallyl diphosphate = (2E)-geranyl diphosphate + diphosphate; isopentenyl diphosphate + (2E)-geranyl diphosphate = (2E,6E)-farnesyl diphosphate + diphosphate; isopentenyl diphosphate + (2E,6E)-farnesyl diphosphate = (2E,6E,10E)-geranylgeranyl diphosphate + diphosphate
- Geranylgeranyl pyrophosphate synthase A (EC 2.5.1.29, 2.5.1.10), 1 protein: isopentenyl diphosphate + (2E)-geranyl diphosphate = (2E,6E)-farnesyl diphosphate + diphosphate; isopentenyl diphosphate + (2E,6E)-farnesyl diphosphate = (2E,6E,10E)-geranylgeranyl diphosphate + diphosphate
- Geranylgeranyl pyrophosphate synthase D (EC 2.5.1.1, 2.5.1.29, 2.5.1.10), 1 protein: isopentenyl diphosphate + dimethylallyl diphosphate = (2E)-geranyl diphosphate + diphosphate; isopentenyl diphosphate + (2E)-geranyl diphosphate = (2E,6E)-farnesyl diphosphate + diphosphate; isopentenyl diphosphate + (2E,6E)-farnesyl diphosphate = (2E,6E,10E)-geranylgeranyl diphosphate + diphosphate
- Geranylgeranyl pyrophosphate synthase vniC (EC 2.5.1.-, 2.5.1.1, 2.5.1.29, 2.5.1.10), 1 protein: isopentenyl diphosphate + dimethylallyl diphosphate = (2E)-geranyl diphosphate + diphosphate; isopentenyl diphosphate + (2E)-geranyl diphosphate = (2E,6E)-farnesyl diphosphate + diphosphate; isopentenyl diphosphate + (2E,6E)-farnesyl diphosphate = (2E,6E,10E)-geranylgeranyl diphosphate + diphosphate

Pathway: farnesyl diphosphate biosynthesis (isoprenoid biosynthesis).
